Organism: Blochmanniella floridana

Sub-pathway: (S)-malate from fumarate
Step 1 of 1: Fumarate hydratase class II, gene fumC (Bfl373), UniProt Q7VR50, EC 4.2.1.2
  (S)-malate = fumarate + H2O [RHEA:12460]
  Location: Cytoplasm
  Evidence for the pathway: by sequence model

Sub-pathway: oxaloacetate from (S)-malate (quinone route)
Step 1 of 1: Probable malate:quinone oxidoreductase, gene mqo (Bfl529), UniProt Q7VRS0, EC 1.1.5.4
  (S)-malate + a quinone = a quinol + oxaloacetate [RHEA:46012]
  Cofactors: FAD
  Evidence for the pathway: by sequence model

Pathway: tricarboxylic acid cycle (carbohydrate metabolism) in Blochmanniella floridana.
